Organism: Staphylococcus aureus (strain N315)

Member: Transketolase, gene tkt (SA1177), UniProt P99161, EC 2.2.1.1
  D-sedoheptulose 7-phosphate + D-glyceraldehyde 3-phosphate = aldehydo-D-ribose 5-phosphate + D-xylulose 5-phosphate [RHEA:10508] PMID:38767928
  Cofactors: Mg(2+), Ca(2+), Mn(2+), Co(2+), thiamine diphosphate
  Evidence for the pathway: curator inference

Pathway: Calvin cycle (carbohydrate biosynthesis) in Staphylococcus aureus (strain N315).
